Mechanism diagram of Cav2 regulating MHS cells polarization, apoptosis and inflammation
Caveolin-2 Knockdown Alleviated Sepsis-induced Acute Lung Injury Via Promoting Macrophage M2 Polarization and Inhibiting Apoptosis by Hippo Signaling Pathway. Xiang Xue, et al. Inflammation. 2026 Jan 19;49(1). PMC12891261, F7

Mechanism diagram of Cav2 regulating MHS cells polarization, apoptosis and inflammation. In the context of sepsis-induced ALI, there is an observed upregulation of Cav2 expression, which subsequently activates the Hippo signaling pathway. This activation results in an increased presence of p-YAP/TAZ proteins, leading to their retention within the cytoplasm and a consequent decrease in their translocation to the nucleus. As a result, this mechanism facilitates the M1 polarization of alveolar macrophages, thereby exacerbating cellular apoptosis, oxidative stress, and inflammatory responses. In contrast, the knockdown of Cav2 expression inhibits the Hippo pathway, reduces levels of p-YAP/TAZ, and enhances the nuclear translocation of these proteins. This alteration promotes the M2 polarization of alveolar macrophages, thereby attenuating cellular apoptosis, oxidative stress, and inflammatory responses (The mechanism diagram was created using the Pathway Builder Tool)

Possible Homo sapiens genes, matched automatically to the figure's text: MST1, SAV1, CAV2, LATS2, LATS1, IL1B
